# Colonic Inertia
Organism: Homo sapiens
Source: DisGeNet, disease

Members (5):
GCG, GPBAR1, OPRM1, POMC, PON1